# isoeugenol monooxygenase
EC 1.13.11.88
Class: Oxidoreductases > Acting on single donors with incorporation of molecular oxygen (oxygenases) > With incorporation of two atoms of oxygen
Systematic name: isoeugenol:oxygen 7,8-oxidoreductase (bond-cleaving)
Also called: iem (gene name)

[Reaction]
* isoeugenol + O2 = vanillin + acetaldehyde

[Reactions in KEGG]
* Isoeugenol + Oxygen <=> 4-Hydroxy-3-methoxy-benzaldehyde + Acetaldehyde (R12302)

[Substrates]
* isoeugenol; O2

[Products]
* vanillin; acetaldehyde

[Comment]
* Contains iron(II). The enzyme, charcterised from the bacteria Pseudomonas putida and Pseudomonas nitroreducens, catalyses the epoxidation of the double bond in the side chain of isoeugenol, followed by a second oxygenation and cleavage of the side chain in the form of acetaldehyde.

[Orthologs]
* isoeugenol monooxygenase (iem, iso, K23363)

[History]
* EC 1.13.11.88 created 2019

[References]
* Shimoni E et al. Isolation of a Bacillus sp. capable of transforming isoeugenol to vanillin. J Biotechnol 78:1-9 (2000) PMID:10702906
* Yamada M et al. Biotransformation of isoeugenol to vanillin by Pseudomonas putida IE27 cells. Appl Microbiol Biotechnol 73:1025-30 (2007) PMID:16944125
* Yamada M et al. Purification, characterization and gene cloning of isoeugenol-degrading enzyme from Pseudomonas putida IE27. Arch Microbiol 187:511-7 (2007) PMID:17516050
* Ryu JY et al. Isoeugenol monooxygenase and its putative regulatory gene are located in the eugenol metabolic gene cluster in Pseudomonas nitroreducens Jin1. Arch Microbiol 192:201-9 (2010) PMID:20091296
* Ryu JY et al. Characterization of an isoeugenol monooxygenase (Iem) from Pseudomonas nitroreducens Jin1 that transforms isoeugenol to vanillin. Biosci Biotechnol Biochem 77:289-94 (2013) PMID:23391906
